MNXR194860: isocitrate dehydrogenase (NADP(+))

Reaction: D-Isocitrate + IDH1 = Enzyme-ligand complex
Not balanced or not checked.
Compounds:
- D-Isocitrate (MNXM1100078; sabiorkM:30734)
- IDH1 (MNXM1100238; sabiorkM:31254)
- Enzyme-ligand complex (MNXM162296; sabiorkM:29030)
EC numbers: 1.1.1.42 (isocitrate dehydrogenase (NADP(+)))

The same reaction in each source database:
- SABIO-RK 15415: D-Isocitrate + IDH1 = Enzyme-ligand complex
